ZDB-PUB-170121-4 isl in second heart field development
Organism: Danio rerio
Type: Gene Ontology causal activity model

Activities:
1. activity of isl2b [mutant phenotype: PMID 28106108]
   is causally upstream of or within secondary heart field specification [mutant phenotype: PMID 28106108]

Gene products: isl2b